MNXR185543: reaction in the MetaNetX namespace

Reaction: Glycyl-glycyl-carrier-proteins + AMP = glycyl-5'-AMP + ACP
Not balanced or not checked.

The same reaction in each source database:
- ModelSEED rxn44111: ACP + glycyl-AMP = AMP + Glycyl-glycyl-carrier-proteins
